Caption: Distribution of Gerbera transcripts in the ethylene biosynthetic pathway (Wang et al., ). Each enzyme name is followed with the number of contigs homologous to the gene family encoding this enzyme between brackets. SAMS, S-adenosyl methionine synthase; ACS, 1-aminocyclopropane-1-carboxylic acid (ACC) synthase; ACO, ACC oxidase.
Paper: Transcriptome Analysis of Gerbera hybrida Including in silico Confirmation of Defense Genes Found. Yiqian Fu, et al. Front Plant Sci. 2016;7:247. PMC4771743, F3
Pathway figure: Distribution of Gerbera transcripts in the ethylene biosynthetic pathway (Wang et al., )
